Relations of Homo sapiens trimethylarsine oxide in HumanCyc, through Pathway Commons
These relations were computed from reaction records, so a cited paper may support only one of the underlying steps.

trimethylarsine oxide is produced from hydrogen peroxide; trimethylarsine.